EC 2.5.1.118: beta-(isoxazolin-5-on-2-yl)-L-alanine synthase

Class: Transferases (EC 2.-.-.-) > Transferring alkyl or aryl groups, other than methyl groups (EC 2.5.-.-) > Transferring alkyl or aryl groups, other than methyl groups (EC 2.5.1.-)
Reaction catalysed:
- isoxazolin-5-one + O-acetyl-L-serine = 3-(5-oxoisoxazolin-2-yl)-L-alanine + acetate + H(+)
Rhea reactions: isoxazolin-5-one + O-acetyl-L-serine = 3-(5-oxoisoxazolin-2-yl)-L-alanine + acetate + H(+) (RHEA:22112)
Comments:
- The enzyme from the plants Lathyrus odoratus (sweet pea) and L.sativus (grass pea) also forms 3-(5-oxoisoxazolin-4-yl)-L-alanine in vitro (cf. EC 2.5.1.119).
- However, only 3-(5-oxoisoxazolin-2-yl)-L-alanine is formed in vivo.
- 3-(5-oxoisoxazolin-2-yl)-L-alanine is the biosynthetic precursor of the neurotoxin N(3)-oxalyl-L-2,3-diaminopropanoic acid, the cause of lathyrism.
- Closely related and possibly identical to EC 2.5.1.47 and EC 2.5.1.51.
